2-Aminobut-2-enoate (cpd17424) in ModelSEED biochemistry

formula C4H7NO2, charge 0; SMILES C/C=C(\[NH3+])C(=O)[O-]; InChIKey PAWSVPVNIXFKOS-IHWYPQMZSA-N

Synonyms: (2Z)-2-aminobut-2-enoic acid; (2Z)-2-Aminobut-2-enoic acid; (2Z)-2-aminobut-2-enoate; (Z)-2,3-didehydrobutyrine; (Z)-2-aminobut-2-enoate; (Z)-2-aminobutenoate; (Z)-2-aminobutenoic acid; (Z)-dehydrobutyrine

KEGG C17234; MetaCyc CPD-15056

Formed in:
- Cytidine => L-Cysteine + 2-Aminobut-2-enoate (rxn14190, EC 4.4.1.1)
- Homocysteine <=> H+ + H2S + 2-Aminobut-2-enoate (rxn14246, EC 4.4.1.2)
- L-Methionine <=> MTTL + 2-Aminobut-2-enoate (rxn14359, EC 4.4.1.11)
- L-Cystathionine <=> L-Cysteine + 2-Aminobut-2-enoate (rxn39917)
- O-Succinyl-L-homoserine => Succinate + H+ + 2-Aminobut-2-enoate (rxn40741)
- L-Homoserine => H2O + 2-Aminobut-2-enoate (rxn41789)
- L-Threonine <=> H2O + 2-Aminobut-2-enoate (rxn45899)
Consumed in:
- H2O + 2-Aminobut-2-enoate => NH3 + 2-Oxobutyrate (rxn14167, EC 4.4.1.1, 4.4.1.11)
- 2-Aminobut-2-enoate => 2-iminobutanoate (rxn47659)
- 2-Aminobut-2-enoate => 1-Aminocyclopropane-1-carboxylate (rxn48158)